Carvedilol Action Pathway
Source: PathBank, through Pathway Commons. Organism: Homo sapiens.
Genes (45): ABCC8, ABCC9, ALG10B, ATP1A1, ATP1A2, ATP1A3, ATP1A4, ATP1B1, ATP1B2, ATP1B3, CACNA1C, CACNA1G, CACNA1H, CACNA2D2, CACNB1, DLG1, FXYD2, HCN4, KCNA5, KCND3, KCNE1, KCNE2, KCNH2, KCNIP2, KCNJ11, KCNJ2, KCNJ3, KCNJ4, KCNJ5, KCNJ8, KCNK1, KCNQ1, RYR2, SCN5A, SCNN1A, SCNN1B, SCNN1D, SCNN1G, SLC8A1, SNTA1, SNTB1, SNTB2, TPM1, TPM2, TRPV5
Small molecules (3): calcium(2+); potassium(1+); sodium(1+)
The pairs below are inferred automatically from reactions and complexes. Any citations are for those, not for the pair itself.

Relations between its molecules:
- Each of ABCC8, ABCC9, KCNA5, KCND3, KCNE1, KCNE2, KCNH2, KCNIP2, KCNJ11, KCNJ2, KCNJ3, KCNJ4, KCNJ5, KCNJ8, KCNK1, KCNQ1 catalyses a step that precedes the step catalysed by ATP1A1, ATP1A2, ATP1A3, ATP1A4, ATP1B1, ATP1B2, ATP1B3, FXYD2 [PMID 2430951, 2477373, 2559024, 2838329, 8798450, 8918259 and 64 more]; HCN4.
- Each of ALG10B, SNTA1, SNTB1, SNTB2 catalyses a step that precedes the step catalysed by ATP1A1, ATP1A2, ATP1A3, ATP1A4, ATP1B1, ATP1B2, ATP1B3, FXYD2, HCN4.
- Each of ATP1A1, ATP1A2, ATP1A3, ATP1A4, ATP1B1, ATP1B2, ATP1B3, FXYD2 catalyses a step that precedes the step catalysed by ABCC8, ABCC9, KCNA5, KCND3, KCNE1, KCNE2, KCNH2, KCNIP2, KCNJ11, KCNJ2, KCNJ3, KCNJ4, KCNJ5, KCNJ8, KCNK1, KCNQ1 [PMID 2430951, 2477373, 2559024, 2838329, 8798450, 8918259 and 64 more]; ALG10B, SNTA1, SNTB1, SNTB2; DLG1, SCN5A, SCNN1A, SCNN1B, SCNN1D, SCNN1G [PMID 1309946, 1325650, 2430951, 2477373, 2559024, 2838329 and 51 more]; SLC8A1 [PMID 1374913, 2430951, 2477373, 2559024, 2838329, 8021246 and 12 more].
- Each of CACNA1C, CACNA2D2, CACNB1, TRPV5 catalyses a step that precedes the step catalysed by RYR2; SLC8A1 [PMID 1309948, 1374913, 2457808, 2844759, 5961668, 6218823 and 54 more].
- Each of CACNA1G, CACNA1H catalyses a step that precedes the step catalysed by RYR2, SLC8A1.
- Each of DLG1, SCN5A, SCNN1A, SCNN1B, SCNN1D, SCNN1G catalyses a step that precedes the step catalysed by ATP1A1, ATP1A2, ATP1A3, ATP1A4, ATP1B1, ATP1B2, ATP1B3, FXYD2 [PMID 1309946, 1325650, 2430951, 2477373, 2559024, 2838329 and 51 more]; HCN4.
- HCN4 catalyses a step that precedes the step catalysed by ABCC8, ALG10B, DLG1, KCNA5, KCND3, KCNE1, KCNE2, KCNH2, KCNIP2, KCNJ2, KCNJ3, KCNJ4, KCNJ5, KCNJ8, KCNK1, KCNQ1, SCN5A, SCNN1A, SCNN1B, SCNN1D, SCNN1G, SLC8A1, SNTA1, SNTB1, SNTB2; ABCC9, KCNJ11 [PMID 9023774, 9230439, 9452476, 9831708, 10025409, 10219239 and 55 more].
- SLC8A1 catalyses a step that precedes the step catalysed by ATP1A1, ATP1A2, ATP1A3, ATP1A4, ATP1B1, ATP1B2, ATP1B3, FXYD2 [PMID 1374913, 2430951, 2477373, 2559024, 2838329, 8021246 and 12 more]; CACNA1C, CACNA2D2, CACNB1, TRPV5 [PMID 1309948, 1374913, 2457808, 2844759, 5961668, 6218823 and 54 more]; CACNA1G, CACNA1H, HCN4.
- Each of ABCC8, ABCC9, KCNA5, KCND3, KCNE1, KCNE2, KCNH2, KCNIP2, KCNJ11, KCNJ2, KCNJ3, KCNJ4, KCNJ5, KCNJ8, KCNK1, KCNQ1 controls transport of the chemical potassium(1+) [PMID 9023774, 9230439, 9452476, 9831708, 10025409, 10219239 and 51 more].
- Each of ALG10B, DLG1 controls transport of the chemical potassium(1+).
- Each of ATP1A1, ATP1A2, ATP1A3, ATP1A4, ATP1B1, ATP1B2, ATP1B3 controls transport of the chemical sodium(1+) [PMID 2430951, 2477373, 2559024, 2838329, 8798450, 8918259 and 7 more]; potassium(1+) [PMID 2430951, 2477373, 2559024, 2838329, 8798450, 8833915 and 10 more].
- Each of CACNA1C, CACNA2D2 controls transport of the chemical calcium(2+) [PMID 1309948, 2457808, 2844759, 5961668, 6218823, 7641683 and 63 more].
- Each of CACNA1G, CACNA1H controls transport of the chemical calcium(2+).
- Each of CACNB1, TRPV5 controls transport of the chemical calcium(2+) [PMID 1309948, 2457808, 2844759, 5961668, 6218823, 8107964 and 49 more].
- FXYD2 controls transport of the chemical potassium(1+), sodium(1+) [PMID 2430951, 2477373, 2559024, 2838329, 8798450, 8918259 and 7 more].
- HCN4 controls transport of the chemical sodium(1+); potassium(1+) [PMID 9023774, 9230439, 9452476, 9831708, 10025409, 10219239 and 51 more].
- RYR2 controls transport of the chemical calcium(2+) [PMID 2298749, 2321095, 2536303, 7588753, 8809036, 9395096 and 10 more].
- Each of SCN5A, SCNN1A, SCNN1B, SCNN1D, SCNN1G controls transport of the chemical sodium(1+) [PMID 1309946, 1325650, 7720699, 8626462, 8987816, 9037075 and 38 more].
- SLC8A1 controls transport of the chemical calcium(2+), sodium(1+) [PMID 1374913, 8021246, 12406570, 20298697, 26421717].
- Each of SNTA1, SNTB1, SNTB2 controls transport of the chemical sodium(1+).
- Found in complexes with one another: ATP1A1, ATP1A2, ATP1A3, ATP1A4, ATP1B1, ATP1B2, ATP1B3, FXYD2 [PMID 14681455, 18075585, 19542013, 21228272, 25772291, 35803952 and 1 more].
- Found in complexes with one another: ABCC8, ABCC9, KCNJ11, KCNJ8 [PMID 9182806, 9382894, 9488482, 9831708, 10194514, 14681455 and 6 more].
- Found in complexes with one another: SCN5A, SNTA1, SNTB1, SNTB2 [PMID 14681455, 19899002, 29068540].
- Found in complexes with one another: ALG10B, KCNE2, KCNH2 [PMID 10219239, 14681455].
- Found in complexes with one another: CACNA1C, CACNA2D2, CACNB1.
- Found in complexes with one another: CACNA1G, CACNA1H.
- Found in complexes with one another: DLG1, KCNA5.
- Found in complexes with one another: KCND3, KCNIP2.
- Found in complexes with one another: KCNE1, KCNQ1 [PMID 12623297, 14681455, 20974964, 25037568].
- Found in complexes with one another: KCNJ2, KCNJ4.
- Found in complexes with one another: KCNJ3, KCNJ5 [PMID 9478984, 9765280, 14681455].
- Found in complexes with one another: TPM1, TPM2.